A lipid-related gene of Drosophila melanogaster (LIPID MAPS Proteome Database).

Similarity: Belongs to the AB hydrolase superfamily. Lipase family.
GO function: hydrolase activity, acting on ester bonds (IEA)
GO process: lipid catabolic process (IEA)
Domains: Alpha/Beta hydrolase fold; Alpha/beta hydrolase fold-1; Lipase, eukaryotic; Partial AB-hydrolase lipase domain

This is CG18530, CG18530 gene product from transcript CG18530-RA (Drosophila melanogaster).